sesaminol glucoside biosynthesis

Organisms with evidence: Catharanthus roseus, Sesamum alatum, Sesamum indicum, Sesamum radiatum
Source: PlantCyc 17.0

Reactions in order:
1. (+)-sesamin + dioxygen + a reduced two electron carrier => (+)-sesaminol + H2O + an oxidized electron carrier (EC 1; RXN-13817)
   no enzyme is linked to this step in the database
2. UDP-α-D-glucose + (+)-sesaminol => (+)-sesaminol 2-O-β-D-glucoside + UDP + H+ (EC 2.4.1; RXN-13818)
   enzyme: (+)-sesaminol 2-O-glucosyltransferase [Sesamum indicum], encoded by UGT71A9; evidence: PMID 18248594. Note: The activity of a lignan glucosyltransferase was detected in seeds of Sesamum indicum being able to catalyze the 2-O-glucosylation of (+)-sesaminol. Various cDNA's were identified through screening a cDNA Sesamum indicum seed library and heterologously expressed in Escherichia coli to determine molecular function and catalytic properties. The cDNA encoding (+)-sesaminol 2-O-glucosyltransferase (UGT71A9) exhibited a high regiospecificity towards the 2-O-position of (+)-sesaminol yielding (+)-sesaminol 2-O-β-D-glucoside. Among all the substrates tested (lignans, monolignols) only (+)-sesaminol 2-O-β-D-glucoside was accepted along with the coumarin esculetin but the latter with a rather low relative activity of 20%. UGT71A9 also demonstrated a strict requirement for UDP-α-D-glucose and no other activated sugar donor was utilized. Transcripts of UGT71A9 were only detected in seeds of Sesamum indicum and in no other plant organs.
   enzyme: (+)-sesaminol 2-O-glucosyltransferase [Sesamum radiatum], encoded by UGT71A10; evidence: PMID 18248594. Note: Utilizing UGT71A9 from Sesamum indicum homologs within the Sesamum genus were identified, recombinantly expressed in Escherichia coli and biochemically characterized. The cDNA encoding (+)-sesaminol 2-O-glucosyltransferase (UGT71A10) from Sesamum radiatum exhibited a high regiospecificity towards the 2-O-position of (+)-sesaminol yielding (+)-sesaminol 2-O-β-D-glucoside. UGT71A10 also demonstrated a strict requirement for UDP-α-D-glucose and no other activated sugar donor was utilized.
   enzyme: (+)-sesaminol 2-O-glucosyltransferase [Sesamum alatum], encoded by UGT71A8; evidence: PMID 18248594. Note: Utilizing UGT71A9 from Sesamum indicum homologs within the Sesamum genus were identified, recombinantly expressed in Escherichia coli and biochemically characterized. The cDNA encoding (+)-sesaminol 2-O-glucosyltransferase (UGT71A9) from Sesamum alatum exhibited a high regiospecificity towards the 2-O-position of (+)-sesaminol yielding (+)-sesaminol 2-O-β-D-glucoside. UGT71A8 also demonstrated a strict requirement for UDP-α-D-glucose and no other activated sugar donor was utilized.
3. UDP-α-D-glucose + (+)-sesaminol 2-O-β-D-glucoside => (+)-sesaminol 2-O-β-D-gentiobioside + UDP + H+ (EC 2.4.1; RXN-13819)
   enzyme: sesaminol-2-O-glucoside 1,6-glucosyltransferase [Catharanthus roseus], encoded by UGT3; activated by (-)-methyl jasmonate; evidence: PMID 19561332. Note: The cDNA encoding a flavonoid glucoside 1,6-glucosyltransferase was identified from a cDNA library of methyl jasmonate induced Catharanthus roseus cultured cells. The cDNA was expressed in Escherichia coli, purified and characterized with regard to molecular function and catalytic properties. The flavonoid glucoside 1,6-glucosyltransferase (UGT3) was able to catalyze the sequential sugar chain elongation of quercetin-3-glucoside to yield, over time, quercetin-3-gentiobioside, quercetin-3-gentiotrioside and quercetin-3-gentiotetraside. UGT3 only exhibited activity with β-D-glucose and catalyzed the 1,6-addition of β-D-glucose to another β-D-glucose molecule, hence forming gentiosides of varying length. The enzyme did not work on aglycones but accepted a broader spectrum of glucosylated phenolics including flavonole, flavone, isoflavone, polyketide and lignans. It appears that with regard to turnover efficiency (Kcat) the number of hydroxyl groups on ring B influences the enzyme activity. The glucosidic conversion of flavonoids with single 4'-OH groups on the B-ring was more efficient than with flavonoids possessing multiple hydroxyl groups. These results indicate that UGT3 recognizes both aglycone and glycone structure of potential substrates. A homology-based model structure of UGT3 docked with quercetin-3-glucoside and β-D-glucose indicated the importance of His125 and Asn206 for providing a wide enough pocket for the flavonoid glucosides to bind. His125 was also involved in the acceptor stabilization in the active center. UGT3 transcripts were only detected in leaves of Catharanthus roseus. The in vivo function of UGT3 as flavonoid glucosyltransferase remains to be shown as flavonoid gentiosides have not yet been reported from Catharanthus indicating another or additional function of the glucosyltransferase in xenobitics detoxification.
   enzyme: (+)-sesaminol 2-O-glucoside 1,6-glucosyltransferase [Sesamum indicum], encoded by UGT94D1; evidence: PMID 18248594. Note: The cDNA encoding (+)-sesaminol 2-O-glucoside 6'-O-glucosyltransferase (UGT94D1) was identified through screening the cDNA library of Sesamum indicum heterologously expressed in Escherichia coli and characterized with regard to molecular function and catalytic properties. It was shown, that UGT94D1 expressed an almost exclusive activity towards (+)-sesaminol 2-O-β-D-glucoside acting as 1,6-glucosyltransferase and forming (+)-sesaminol 2-O-glucosyl (1->6)-β-D-glucoside, i.e. (+)-sesaminol 2-O-β-D-gentiobioside in the process. The (+)-sesaminol aglycone was not accepted nor did the enzyme catalyze any further glucosylation on the formed (+)-sesaminol 2-O-β-D-gentiobioside or the main substrate (+)-sesaminol 2-O-β-D-glucoside. UGT94D1 showed strict requirement for UDP-α-D-glucose and did not utilize other sugar donors. Transcripts of UGT94D1 have only been found in seeds of Sesamum indicum and in no other plant organs.
4. UDP-α-D-glucose + (+)-sesaminol 2-O-β-D-gentiobioside => (+)-sesaminol 2-O-β-D-gentiotrioside + UDP + H+ (EC 2.4.1; RXN-13821)
   enzyme: sesaminol-2-O-gentiobioside 1,6-glucosyltransferase [Catharanthus roseus], encoded by UGT3; activated by (-)-methyl jasmonate; evidence: PMID 19561332. Note: The cDNA encoding a flavonoid glucoside 1,6-glucosyltransferase was identified from a cDNA library of methyl jasmonate induced Catharanthus roseus cultured cells. The cDNA was expressed in Escherichia coli, purified and characterized with regard to molecular function and catalytic properties. The flavonoid glucoside 1,6-glucosyltransferase (UGT3) was able to catalyze the sequential sugar chain elongation of quercetin-3-glucoside to yield, over time, quercetin-3-gentiobioside, quercetin-3-gentiotrioside and quercetin-3-gentiotetraside. UGT3 only exhibited activity with β-D-glucose and catalyzed the 1,6-addition of β-D-glucose to another β-D-glucose molecule, hence forming gentiosides of varying length. The enzyme did not work on aglycones but accepted a broader spectrum of glucosylated phenolics including flavonole, flavone, isoflavone, polyketide and lignans. It appears that with regard to turnover efficiency (Kcat) the number of hydroxyl groups on ring B influences the enzyme activity. The glucosidic conversion of flavonoids with single 4'-OH groups on the B-ring was more efficient than with flavonoids possessing multiple hydroxyl groups. These results indicate that UGT3 recognizes both aglycone and glycone structure of potential substrates. A homology-based model structure of UGT3 docked with quercetin-3-glucoside and β-D-glucose indicated the importance of His125 and Asn206 for providing a wide enough pocket for the flavonoid glucosides to bind. His125 was also involved in the acceptor stabilization in the active center. UGT3 transcripts were only detected in leaves of Catharanthus roseus. The in vivo function of UGT3 as flavonoid glucosyltransferase remains to be shown as flavonoid gentiosides have not yet been reported from Catharanthus indicating another or additional function of the glucosyltransferase in xenobitics detoxification.
5. UDP-α-D-glucose + (+)-sesaminol 2-O-β-D-gentiobioside => (+)-sesaminol 2-O-β-D-glucosyl (1->2)-O-[β-D-glucosyl (1->6)]-β-D-glucoside + UDP + H+ (EC 2.4.1; RXN-13820)
   no enzyme is linked to this step in the database
   follows step 3

Genes (5): UGT71A9, UGT71A10, UGT71A8, UGT3, UGT94D1

Identifier: PWY-7139
Pathway class: Glycosylation; Lignan Biosynthesis
Linked pathways: (+)-sesamin -> sesamin biosynthesis
Expected taxonomic range: Lamiales; lamiids
References: PMID 19721225, 16842873, 19537732, 16549449, 16448160, 18248594, 19561332

Summary:
Sesame seed has been an important oil-seed for centuries and was long since connected to health issues in ancient China and India. The health promoting properties of Sesame seeds have been attributed to a range of lignans which typify the genus of Sesamum (see sesamin biosynthesis) and include structures, e.g. the oxygen bridge between benzene and furofuran rings ((+)-sesamolin, (+)-sesamolinol) which have not been found in any other lignans. About one third of all the lignans present in Sesamum are glucosides of (+)-sesaminol and (+)-sesamolinol which have been reported to help against cognitive deficits [PMID 19721225], exhibit anti-inflammatory effects and are therefore useful agents against Alzheimer's disease [PMID 16842873] and prevented or delayed neuronal cell death through antioxidant properties. It also had been shown that lignans of (+)-sesamin and derivatives are important precursors to mammalian lignans, e.g. enterodiol and enterolactone [PMID 19537732] which are biotransformed by intestinal microbiota and may be involved in the protection against hormone-related diseases such as breast cancer [PMID 16549449]. All the Sesamum lignan glucosides depicted in the pathway have been identified in this genus and a few other species [PMID 16448160]. The general sequence of sesamin biosynthesis had been established previously (e.g. ). The first committed step towards the biosynthesis of sesamin derivative glucosides is the formation of the precursor (+)-sesaminol which either may derive from (+)-sesamin or via (+)-sesamolin. At present no enzymes have been reported for either route. The following 2-O-glucosylation of (+)-sesaminol is carried out by a lignan glucosyltransferase forming (+)-sesaminol 2-O-β-D-glucoside (UGT71A8, UGT71A9, UGT71A10) and the (+)-sesaminol 2-O-β-D-gentiobioside (UGT94D1) [PMID 18248594]. The flavonoid 1,6-glucosyltransferase characterized from Catharanthus roseus had the catalytic capability to sequentially 1,6-glucosylate (+)-sesaminol 2-O-β-D-glucoside to form (+)-sesaminol 2-O-β-D-gentiotrioside via (+)-sesaminol 2-O-β-D-gentiobioside [PMID 19561332]. The glucosyltransferase catalyzing the β-1,2-glucosylation of either (+)-sesaminol 2-O-β-D-glucoside or (+)-sesaminol 2-O-β-D-gentiobioside to form (+)-sesaminol triglucoside, i.e. (+)-sesaminol 2-O-β-D-glucosyl (1->2)-O-[β-D-glucosyl (1->6)]-β-D-glucoside remains to be characterized.
